Candidate Homo sapiens genes, from OCR of the figure and alias matching: SLC2A1, PDHX, CASP14, CASP9, CASP1, CASP12, OXCT1, CASP2, PDHB, DLAT, CASP8, CASP5, CASP3, CASP4, CASP7, CASP6, HMOX2, CASP10, DLD, PDHA2, PDHA1

Caption: Dysfunction of the brain energy production system precedes Alzheimer’s disease (AD) pathology and neuronal death. Strategies to prevent mitochondrial dysfunction include multiple points of therapeutic intervention: 1) glucose or alternative fuel for substrate supply; 2) glycolysis; 3) the citric acid cycle (TCA) cycle and electron transport chain (ETC); 4) oxidative stress; 5) mitophagy and apoptosis. Mitochondrial impairments produce free radicals causing oxidative damage; reactive oxygen species and caspase proteases can block the neuroprotective mitophagy pathway. Mitochondrial dysfunction and endoplasmic reticulum (ER) stress activate apoptotic pathways that lead to neuronal loss and continuation of the AD pathology spectrum. GLUT = glucose transporter; MCT = monocarboxylate transporter; PDH = pyruvate dehydrogenase; SCOT = succinyl-coenzyme A:3-ketoacid CoA transferase
Paper: Targeting the Prodromal Stage of Alzheimer’s Disease: Bioenergetic and Mitochondrial Opportunities. Charles C. Caldwell, et al. Neurotherapeutics. 2015 Jan;12(1):66-80. PMC4322082, F2
Pathway figure: Dysfunction of the brain energy production system precedes Alzheimer’s disease (AD) pathology and neuronal death
